SR 144528
Homo sapiens, Comparative Toxicogenomics Database, MeSH C110630

SR 144528 binds to protein:
- CNR2 (PMID 10688601)

Interactions in context:
- SR 144528 inhibits the reaction [Dronabinol results in decreased phosphorylation of AKT1 protein] (PMID 30733293)
- SR 144528 inhibits the reaction [Dronabinol results in increased phosphorylation of AKT1 protein] (PMID 12834810)
- SR 144528 inhibits the reaction [methanandamide results in increased phosphorylation of AKT1 protein] (PMID 12834810)
- [Rimonabant co-treated with SR 144528] inhibits the reaction [Dronabinol results in increased expression of ATF4 mRNA] (PMID 31054322)
- [Rimonabant co-treated with SR 144528] inhibits the reaction [Dronabinol results in increased expression of ATF6 mRNA] (PMID 31054322)
- SR 144528 inhibits the reaction [Dronabinol results in increased activity of CASP3 protein] (PMID 16818634, 16818650)
- SR 144528 inhibits the reaction [CNR2 protein promotes the reaction [3-(2-hydroxy-4-(1,1-dimethylheptyl)phenyl)-4-(3-hydroxypropyl)cyclohexanol results in increased expression of CCL2 mRNA]] (PMID 10218491)
- SR 144528 inhibits the reaction [CNR2 protein promotes the reaction [3-(2-hydroxy-4-(1,1-dimethylheptyl)phenyl)-4-(3-hydroxypropyl)cyclohexanol results in increased expression of CCL2 protein]] (PMID 10218491)
- SR 144528 inhibits the reaction [Dronabinol results in decreased expression of CDK1 protein] (PMID 16818634)
- [Ethanol co-treated with SR 144528] results in increased expression of CNR1 protein (PMID 39251147)
- [Ethanol co-treated with SR 144528] results in increased expression of CNR2 protein (PMID 39251147)
- SR 144528 binds to and results in decreased activity of CNR2 protein (PMID 21871882, 27194477)
- [SR 144528 binds to and results in increased activity of CNR2 protein] inhibits the reaction [glyceryl 2-arachidonate results in increased expression of CXCL8 protein] (PMID 15115777)
- SR 144528 inhibits the reaction [[3-(2-hydroxy-4-(1,1-dimethylheptyl)phenyl)-4-(3-hydroxypropyl)cyclohexanol binds to and results in increased activity of CNR2 protein] inhibits the reaction [Colforsin results in increased abundance of Cyclic AMP]] (PMID 17558435)
- SR 144528 inhibits the reaction [CNR2 protein affects the reaction [glyceryl 2-arachidonate results in increased transport of Calcium]] (PMID 10617657)
- SR 144528 inhibits the reaction [CNR2 protein promotes the reaction [3-(2-hydroxy-4-(1,1-dimethylheptyl)phenyl)-4-(3-hydroxypropyl)cyclohexanol results in increased expression of CXCL8 mRNA]] (PMID 10218491)
- SR 144528 inhibits the reaction [CNR2 protein promotes the reaction [3-(2-hydroxy-4-(1,1-dimethylheptyl)phenyl)-4-(3-hydroxypropyl)cyclohexanol results in increased expression of CXCL8 protein]] (PMID 10218491)
- SR 144528 inhibits the reaction [Dronabinol inhibits the reaction [ERBB2 protein binds to CNR2 protein]] (PMID 30733293)
- SR 144528 inhibits the reaction [[virodhamine binds to and results in increased activity of CNR2 protein] inhibits the reaction [Colforsin results in increased abundance of Cyclic AMP]] (PMID 17558435)
- [Rimonabant co-treated with SR 144528] inhibits the reaction [Dronabinol results in increased expression of DDIT3 mRNA] (PMID 31054322)
- SR 144528 inhibits the reaction [Dronabinol inhibits the reaction [ERBB2 protein binds to ERBB2 protein]] (PMID 30733293)
- SR 144528 inhibits the reaction [Dronabinol results in decreased expression of and affects the phosphorylation of ERBB2 protein] (PMID 30733293)
- [Rimonabant co-treated with SR 144528] inhibits the reaction [Dronabinol results in increased expression of HSPA5 mRNA] (PMID 31054322)
- SR 144528 inhibits the reaction [Dronabinol results in decreased expression of IFNG mRNA] (PMID 12446015)
- SR 144528 inhibits the reaction [Dronabinol results in decreased expression of IFNG protein] (PMID 12446015)
- SR 144528 inhibits the reaction [Dronabinol results in decreased expression of IL2 mRNA] (PMID 12446015)
- SR 144528 inhibits the reaction [Dronabinol results in increased expression of IL4 mRNA] (PMID 12446015)
- SR 144528 inhibits the reaction [Dronabinol results in increased expression of IL4 protein] (PMID 12446015)
- SR 144528 inhibits the reaction [Dronabinol results in increased expression of IL5 mRNA] (PMID 12446015)
- SR 144528 inhibits the reaction [caryophyllene inhibits the reaction [TNF protein results in increased expression of IRF1 protein]] (PMID 28624443)
- SR 144528 inhibits the reaction [Dronabinol results in decreased phosphorylation of MAPK1 protein] (PMID 30733293)
- SR 144528 inhibits the reaction [Dronabinol results in increased phosphorylation of MAPK1 protein] (PMID 12834810)
- SR 144528 inhibits the reaction [methanandamide results in increased phosphorylation of MAPK1 protein] (PMID 12834810)
- SR 144528 inhibits the reaction [Dronabinol results in decreased phosphorylation of MAPK3 protein] (PMID 30733293)
- SR 144528 inhibits the reaction [Dronabinol results in increased phosphorylation of MAPK3 protein] (PMID 12834810)
- SR 144528 inhibits the reaction [methanandamide results in increased phosphorylation of MAPK3 protein] (PMID 12834810)
- SR 144528 inhibits the reaction [Dronabinol results in increased expression of NUPR1 mRNA] (PMID 16818650)
- SR 144528 inhibits the reaction [Dronabinol results in increased localization of RAF1 protein] (PMID 12834810)
- SR 144528 inhibits the reaction [methanandamide results in increased localization of RAF1 protein] (PMID 12834810)
- SR 144528 inhibits the reaction [Dronabinol results in increased expression of TGFB1 protein] (PMID 11779138)
- SR 144528 inhibits the reaction [caryophyllene inhibits the reaction [TNF protein results in increased expression of VCAM1 protein]] (PMID 28624443)
- [Rimonabant co-treated with SR 144528] inhibits the reaction [Dronabinol results in increased expression of XBP1 mRNA alternative form] (PMID 31054322)

Effects on cell and tissue processes:
- [SR 144528 co-treated with Cannabidiol] results in decreased cell chemotaxis, in Mammary Glands, Human, Cell Line, Tumor (PMID 24910342)
- [SR 144528 co-treated with Rimonabant] inhibits the reaction [Dronabinol results in decreased cell chemotaxis], in Trophoblasts, Cell Line, Transformed (PMID 28578322)
- SR 144528 inhibits the reaction [Dronabinol results in decreased cell chemotaxis], in Trophoblasts, Cell Line, Transformed (PMID 28578322)
- SR 144528 inhibits the reaction [resorcinol analog results in decreased cell chemotaxis], in Mammary Glands, Human, Cell Line, Tumor (PMID 24910342)
- [SR 144528 co-treated with Rimonabant] inhibits the reaction [Dronabinol results in decreased cell migration], in Trophoblasts, Cell Line, Transformed (PMID 28578322)
- [SR 144528 co-treated with Rimonabant] inhibits the reaction [Dronabinol results in decreased cell migration], in Placenta, Cell Line, Tumor (PMID 28578322)
- SR 144528 affects the reaction [Dronabinol affects the reaction [[ERBB2 protein binds to CNR2 protein] which affects cellular metabolic process]], in HEK293 Cells (PMID 30733293)
- [SR 144528 co-treated with Cannabidiol] results in decreased cellular metabolic process, in Mammary Glands, Human, Cell Line, Tumor (PMID 24910342)
- SR 144528 inhibits the reaction [Dronabinol results in decreased cellular metabolic process], in Breast, Cell Line, Tumor (PMID 29940172, 30733293)
- SR 144528 inhibits the reaction [resorcinol analog results in decreased cellular metabolic process], in Mammary Glands, Human, Cell Line, Tumor (PMID 24910342)
- [SR 144528 binds to and results in decreased activity of CNR2 protein] which results in decreased desensitization of G protein-coupled receptor signaling pathway by arrestin, in CHO Cells (PMID 27194477)
- SR 144528 inhibits the reaction [Cannabidiol results in increased melanin biosynthetic process], in Epidermis, Melanocytes, Cells, Cultured (PMID 28601556)
- SR 144528 inhibits the reaction [[resorcinol analog affects reactive oxygen species metabolic process] which results in increased abundance of Reactive Oxygen Species], in Mammary Glands, Human, Cell Line, Tumor (PMID 24910342)
- SR 144528 inhibits the reaction [Dronabinol inhibits the reaction [[TNF protein affects regulation of membrane permeability] which results in increased transepithelial transport]], in Lung, Epithelial Cells, Cell Line, Tumor (PMID 27641813)
